EC 1.8.7.2: ferredoxin:thioredoxin reductase

Class: Oxidoreductases (EC 1.-.-.-) > Acting on a sulfur group of donors (EC 1.8.-.-) > With an iron-sulfur protein as acceptor (EC 1.8.7.-)
Reaction catalysed:
- [thioredoxin]-disulfide + 2 reduced [2Fe-2S]-[ferredoxin] + 2 H(+) = [thioredoxin]-dithiol + 2 oxidized [2Fe-2S]-[ferredoxin]
Rhea reactions: [thioredoxin]-disulfide + 2 reduced [2Fe-2S]-[ferredoxin] + 2 H(+) = [thioredoxin]-dithiol + 2 oxidized [2Fe-2S]-[ferredoxin] (RHEA:42336)
Comments:
- The enzyme contains a [4Fe-4S] cluster and internal disulfide.
- It forms a mixed disulfide with thioredoxin on one side, and docks ferredoxin on the other side, enabling two one-electron transfers.
- The reduced thioredoxins generated by the enzyme activate the Calvin cycle enzymes EC 3.1.3.11, EC 3.1.3.37 and EC 2.7.1.19 as well as other chloroplast enzymes by disulfide reduction.
Cofactors recorded on its proteins: [4Fe-4S] cluster (11)

Swiss-Prot proteins (11 in 10 organisms):
- Arabidopsis thaliana (Mouse-ear cress): FTRC (Q9SJ89)
- Cyanidium caldarium (Red alga): ftrB (Q9TM25)
- Glycine max (Soybean) (Glycine hispida): FTRC (O49856)
- Guillardia theta (Cryptophyte) (Cryptomonas phi): ftrB (O78461)
- Oryza sativa subsp. japonica (Rice): Os09g0249900 (Q6K471)
- Porphyra purpurea (Red seaweed) (Ulva purpurea): ftrB (P51386)
- Pyropia yezoensis (Susabi-nori) (Porphyra yezoensis): ftrB (Q1XDA1)
- Spinacia oleracea (Spinach): FTRC (P41348), P41349
- Synechocystis sp. (strain ATCC 27184 / PCC 6803 / Kazusa): ftrC (Q55389)
- Zea mays (Maize): FTRC (P41347)
